Candidate Homo sapiens genes, from OCR of the figure and alias matching: ADCY1, ADCY2, ADCY3, ADCY4, ADCY5, ADCY6, ADCY7, ADCY8, ADCY9, ADCY10, SEMA6A, ALDH7A1, PDE2A, PDE9A, PDE10A, PDE11A, PDE1A, PDE1B, PDE1C, PDE3A, PDE3B, PDE4A, PDE4B, PDE4C, PDE4D, PDE6A, PDE6B, PDE6C, PDE7A, PDE7B, PDE8A, PDE8B, PSEN1, TAS2R62P, APLN, APEX1, AIRE, NUDT11, SMOX, TCF23, AN

Caption: Key interactions with the target and anti-biofilm activities of c-di-GMP signaling pathway inhibitors [44,45,46]
Paper: Anti-Biofilm Agents to Overcome Pseudomonas aeruginosa Antibiotic Resistance. Marie Hanot, et al. Pharmaceuticals (Basel). 2025 Jan;18(1). PMC11768670, F4
Pathway figure: Anti-Biofilm Agents to Overcome Pseudomonas aeruginosa Antibiotic Resistance
